gltC regulon
Bacillus subtilis 168, CoryneRegNet 7

Regulator gene: BSU_18460, transcriptional regulator (LysR family) (GltC-glutamate)

Targets (2):
Operon starting at BSU_18450
  - gltA (BSU_18450), glutamate synthase (large subunit, NADP-dependent): site GTTTGTCTCACATCCATCTATCTCATTTTGAGATTCTTTTGATCTAAATTATATATTGTTTATATCGTTTTGAAAACCTACAATGATTATAGAGTTGTTAGATTTTATGA, experimental (DBTBS), PMID 7559359, 17134717, 17608797, 2548995
- gltC (BSU_18460), transcriptional regulator (LysR family) (GltC-glutamate): site ATCTCAAAATGAGAT, experimental (DBTBS), PMID 7559359, 2548995
